Ortholog: baculoviral IAP repeat-containing protein 6 (apollon)
KEGG ortholog K10586
Symbol: BIRC6, BRUCE
EC: 2.3.2.23

[Pathways]
Ubiquitin mediated proteolysis (map04120)
Autophagy - animal (map04140)
Apoptosis - fly (map04214)
Apoptosis - multiple species (map04215)

[Functional classification]
KEGG Orthology (KO) > Brite Hierarchies > Protein families: metabolism > Peptidases and inhibitors
KEGG Orthology (KO) > Brite Hierarchies > Protein families: genetic information processing > Ubiquitin system
Enzymes > 2. Transferases > 2.3  Acyltransferases > 2.3.2  Aminoacyltransferases > 2.3.2.23  E2 ubiquitin-conjugating enzyme
Peptidases and inhibitors > Peptidase inhibitors > Family I32: IAP family
Ubiquitin system > Ubiquitin-conjugating enzymes (E2) > Ubiquitin-conjugating enzymes

[Genes in model organisms]
Homo sapiens (human): BIRC6
Mus musculus (house mouse): Birc6
Drosophila melanogaster (fruit fly): Bruce
Rattus norvegicus (rat): Birc6
Danio rerio (zebrafish): birc6

[Cross-references]
GO: 0043027 0061631

[References]
Qiu XB et al. Nrdp1-mediated degradation of the gigantic IAP, BRUCE, is a novel pathway for triggering apoptosis. EMBO J 23:800-10 (2004) doi:10.1038/sj.emboj.7600075
